Peristalsis enabled by shroom4 Drer
GO-CAM causal activity model. Organism: Danio rerio.
Gene products: shroom4

Activities:
1. activity of shroom4 [mutant phenotype: PMID 36379543]
   is causally upstream of or within peristalsis [mutant phenotype: PMID 36379543]